# PRMT6
Organism: Homo sapiens

Complexes listed under this subunit:
1. PRMT6 x3 [PDB; PDB:5e8r, PDB:7nr4, PDB:4y2h, PDB:5egs, PDB:6p7i, PDB:4y30, PDB:4qpp]